Pathway figure: Targeting TGFB signaling in cancer
Paper: Targeting TGF-β signaling in cancer. Lior H Katz, et al. Expert Opin Ther Targets. ;17(7):743-760. PMC3745214, Figure 1
Text mining of the figure suggests these Homo sapiens genes: SMAD2, SMAD3, SMAD6, SMAD7, TRAF6, RHO, SMAD4, TF

Caption: A. TGF-β ligands signal through distinct receptors and Smads that are modulated by adaptor proteins and ubiquitinators. TGF-β binds to serine threonine kinase receptor complexes that phosphorylate R-Smads as well as adaptor proteins such as β2-spectrin. R-Smads, β2-spectrin and Smad-4 form a heteromeric complex, translocate to the nucleus and regulate target genes expression. At all levels, Smad modulation occurs through adaptor proteins as well as E3 ligases such as PRAJA and Smurfs, generating diverse and complex signals. B. Smad-independent signaling. TGF-β can promote the activity of several signaling pathways other than Smad, including mitogen activated protein kinases (MAPKs), phosphoinositide 3′ kinase (PI3K), TRAF6-TAK1-p38/JNK, Rho-Rock, among others. Such alternative signal transducers often regulate the Smad pathway.
